MNXR157778: reaction in the MetaNetX namespace

Reaction: 2 D-glucopyranose 1-phosphate = 1,4-alpha-D-glucan + Glycogen + 2 phosphate
Not balanced or not checked.
Compounds:
- D-glucopyranose 1-phosphate (MNXM1364212; chebi:57629), C6H11O9P, charge -2, SMILES O=P([O-])([O-])OC1O[C@H](CO)[C@@H](O)[C@H](O)[C@H]1O
- 1,4-alpha-D-glucan (MNXM733515; biggM:14glucan), C36H62O31, charge 0, SMILES OCC1OC(OC2C(CO)OC(OC3C(CO)OC(OC4C(CO)OC(OC5C(CO)OC(OC6C(CO)OC(O)C(O)C6O)C(O)C5O)C(O)C4O)C(O)C3O)C(O)C2O)C(O)C(O)C1O
- Glycogen (MNXM738130; biggM:glycogen), C24H42O21, charge 0, SMILES OCC1OC(OC2C(CO)OC(OC3C(CO)OC(OC4C(CO)OC(O)C(O)C4O)C(O)C3O)C(O)C2O)C(O)C(O)C1O
- phosphate (MNXM9; chebi:43474), HO4P, charge -2, SMILES [H]OP(=O)([O-])[O-]

The same reaction in each source database:
- BiGG GLGP: 2 D-Glucose 1-phosphate = 1,4-alpha-D-glucan + Glycogen C6H10O5 + 2 Phosphate
